EC 2.4.1.17: glucuronosyltransferase (BRENDA) (part 15 of 18)

Greer, A.K.; Madadi, N.R.; Bratton, S.M.; Eddy, S.D.; Mazerska, Z.; Hendrickson, H.P.; Crooks, P.A.; Radominska-Pandya, A. Novel resveratrol-based substrates for human hepatic, renal, and intestinal UDP-glucuronosyltransferases (2014), Chem. Res. Toxicol., 27, 536-545.
Organisms: Homo sapiens
Natural substrates and products: no activity with (E)-4-(3,5-dimethoxystyryl)-2,6-dinitrophenol, i.e. DNR-1, glucuronide formation is verified by beta-glucuronidase hydrolysis and LC-MS/MS analysis; trans-Resveratrol has powerful antioxidant, anti-inflammatory, anticarcinogenic, and antiaging properties, but its use as a therapeutic agent is limited by its rapid metabolism into its conjugated forms by UDP-glucuronosyltransferases. The limited bioavailability of tRes can be improved by modifying its structure to create analogues which can be glucuronidated at a lower rate than tRes itself. Three synthetic stilbenoids ((E)-3-(3-hydroxy-4-methoxyphenyl)-2-(3,4,5-trimethoxyphenyl)acrylic acid, (E)-2,4-dimethoxy-6-(4-methoxystyryl)benzaldehyde oxime, and (E)-4-(3,5-dimethoxystyryl)-2,6-dinitrophenol) are designed based on the structure of tRes and synthesized. UDP-glucuronosyltransferases recognize and glucuronidate trans-resveratrol at each of the 3 hydroxyl groups attached to its aromatic rings; UDP-glucuronate + (E)-2,4-dimethoxy-6-(4-methoxystyryl)benzaldehyde oxime -> UDP + 1-O-[(E)-2,4-dimethoxy-6-(4-methoxystyryl)benzaldehyde oxime]-beta-D-glucuronate (i.e. NI-ST-05, low activity, NI-ST-05 forms a distinct N-O-glucuronide. NI-ST-05 is primarily metabolized by an extrahepatic enzyme, UGT1A10); UDP-glucuronate + (E)-3-(3-hydroxy-4-methoxyphenyl)-2-(3,4,5-trimethoxyphenyl)acrylic acid -> UDP + ? (i.e. NI-12a, low activity, NI-12a is glucuronidated at both the -COOH and -OH functions. NI-12a is primarily metabolized by the hepatic and renal enzyme UGT1A9); UDP-glucuronate + trans-resveratrol -> UDP + trans-resveratrol beta-D-glucuronoside
Substrates and products: UDP-glucuronate + (E)-2,4-dimethoxy-6-(4-methoxystyryl)benzaldehyde oxime -> UDP + 1-O-[(E)-2,4-dimethoxy-6-(4-methoxystyryl)benzaldehyde oxime]-beta-D-glucuronate (i.e. NI-ST-05, low activity, NI-ST-05 forms a distinct N-O-glucuronide. NI-ST-05 is primarily metabolized by an extrahepatic enzyme, UGT1A10, in cooperative binding)
KM: steady-state kinetics, Michaelis-Menten kinetics; 0.0062 mM for (E)-2,4-dimethoxy-6-(4-methoxystyryl)benzaldehyde oxime (pH 7.4, 37°C); 0.063-0.24 mM for (E)-3-(3-hydroxy-4-methoxyphenyl)-2-(3,4,5-trimethoxyphenyl)acrylic acid (pH 7.4, 37°C, isozyme-dependent)
Localisation: microsome
Source tissue: intestine; kidney; liver
Variants: trans-Resveratrol has powerful antioxidant, anti-inflammatory, anticarcinogenic, and antiaging properties, but its use as a therapeutic agent is limited by its rapid metabolism into its conjugated forms by UDP-glucuronosyltransferases. The limited bioavailability of tRes can be improved by modifying its structure to create analogues which can be glucuronidated at a lower rate than tRes itself
pH optimum: 7.4 (assay at)
Temperature optimum: 37 °C (assay at)
Names used: UDP-glucuronosyltransferase; UGT

Kato, Y.; Izukawa, T.; Oda, S.; Fukami, T.; Finel, M.; Yokoi, T.; Nakajima, M. Human UDP-glucuronosyltransferase (UGT) 2B10 in drug N-glucuronidation: substrate screening and comparison with UGT1A3 and UGT1A4 (2013), Drug Metab. Dispos., 41, 1389-1397.
Organisms: Homo sapiens
Protein: UGT1A4 (P22310), UGT1A3 (P35503), UGT2B10 (P36537)
Substrates and products: UDP-glucuronosyltransferase 2B10 catalyzes N-glucuronidation of amine-containing compounds, substrate specificity overview. Enzyme UGT2B10 preferably conjugates tertiary amines, but not conjugate the tertiary cyclic amine in trifluoperazin, substrate specificity, overview. No activity with desipramine, nortriptyline, carbamazepine, and afloqualone, UGT2B10 does not conjugate the tertiary cyclic amine in trifluoperazine. The affinity and clearance of UGT2B10 for amitriptyline, imipramine, and diphenhydramine are significantly higher than the corresponding values of UGT1A4 and UGT1A3, although the Vmax values of UGT1A4 toward these drugs are considerably higher; UDP-glucuronosyltransferase 2B10 catalyzes N-glucuronidation of amine-containing compounds, substrate specificity overview. Enzyme UGT2B10 preferably conjugates tertiary amines, but not conjugate the tertiary cyclic amine in trifluoperazine. The affinity and clearance of UGT2B10 for amitriptyline, imipramine, and diphenhydramine are significantly higher than the corresponding values of UGT1A4 and UGT1A3, although the Vmax values of UGT1A4 toward these drugs are considerably higher; UDP-glucuronosyltransferase 2B10 catalyzes N-glucuronidation of amine-containing compounds, substrate specificity overview. Enzyme UGT2B10 preferably conjugates tertiary amines, but not conjugate the tertiary cyclic amine in trifluoperazine. The affinity and clearance of UGT2B10 for amitriptyline, imipramine, and diphenhydramine are significantly higher than the corresponding values of UGT1A4 and UGT1A3, although the Vmax values of UGT1A4 toward these drugs are considerably higher. No activity with diphenhydramine; UDP-glucuronate + amitriptyline -> UDP + amitriptyline beta-D-glucuronoside; UDP-glucuronate + diphenhydramine -> UDP + diphenhydramine beta-D-glucuronoside; UDP-glucuronate + imipramine -> UDP + imipramine beta-D-glucuronoside; UDP-glucuronate + ketoconazole -> UDP + ketoconazole beta-D-glucuronoside; UDP-glucuronate + ketotifen -> UDP + ketotifen beta-D-glucuronoside; UDP-glucuronate + midazolam -> UDP + midazolam beta-D-glucuronoside; UDP-glucuronate + olanzapine -> UDP + olanzapine beta-D-glucuronoside; UDP-glucuronate + pizotifen -> UDP + pizotifen beta-D-glucuronoside; UDP-glucuronate + tamoxifen -> UDP + tamoxifen beta-D-glucuronoside
Metals and ions: Mg2+; Mg2+ (required)
Activators (+): Nicotine (slightly activating with substrate amitriptyline)
Inhibitors (-): amitriptyline (substrate inhibition); hecogenin; imipramine (substrate inhibition); no inhibition by hecogenin; no inhibition by hecogenin; no inhibition by nicotine; Nicotine
Ki: 0.13 mM for amitriptyline (pH 7.4, 37°C); 0.38 mM for imipramine (pH 7.4, 37°C)
KM: Michaelis-Menten and Hill kinetics; 0.0072 mM for imipramine (pH 7.4, 37°C); 0.0075 mM for amitriptyline (pH 7.4, 37°C); 0.037 mM for diphenhydramine (pH 7.4, 37°C); 0.45 mM for amitriptyline (pH 7.4, 37°C); 0.47 mM for diphenhydramine (pH 7.4, 37°C); 0.49 mM for amitriptyline (pH 7.4, 37°C); 0.5 mM for imipramine (pH 7.4, 37°C); 0.76 mM for imipramine (pH 7.4, 37°C)
pH optimum: 7.4 (assay at)
Temperature optimum: 37 °C (assay at)
Cloning: gene UGT1A3, recombinant expression of His-tagged enzyme in Spodoptera frugiperda Sf9 cells via baculovirus transfection; gene UGT1A4, recombinant expression of His-tagged enzyme in Spodoptera frugiperda Sf9 cells via baculovirus transfection; gene UGT2B10, recombinant expression of His-tagged enzyme in Spodoptera frugiperda Sf9 cells via baculovirus transfection
Names used: UDP-glucuronosyltransferase 1A3; UDP-glucuronosyltransferase 1A4; UDP-glucuronosyltransferase 2B10; UGT1A3; UGT1A4; UGT2B10

Perreault, M.; Gauthier-Landry, L.; Trottier, J.; Verreault, M.; Caron, P.; Finel, M.; Barbier, O. The human UDP-glucuronosyltransferase UGT2A1 and UGT2A2 enzymes are highly active in bile acid glucuronidation (2013), Drug Metab. Dispos., 41, 1616-1620.
Organisms: Homo sapiens
Protein: UGT2A3 (Q6UWM9), UGT2A1 (Q9Y4X1)
Natural substrates and products: the human UGTs of subfamily 2A, UGT2A1, 2A2, and 2A3, show bile acid-conjugating activity
Substrates and products: activity with all tested bile acids is high with isozyme UGT2A1; activity with all tested bile acids is low with isozyme UGT2A3; UDP-glucuronate + chenodeoxycholic acid -> UDP + chenodeoxycholic acid 24-beta-D-glucuronoside; UDP-glucuronate + chenodeoxycholic acid -> UDP + chenodeoxycholic acid 24-beta-D-glucuronoside (best substrate); UDP-glucuronate + cholic acid -> UDP + cholic acid 24-beta-D-glucuronoside; UDP-glucuronate + cholic acid -> UDP + cholic acid 24-beta-D-glucuronoside (best substrate); UDP-glucuronate + deoxycholic acid -> UDP + deoxycholic acid 24-beta-D-glucuronoside; UDP-glucuronate + hyocholic acid -> UDP + hyocholic acid 24-beta-D-glucuronoside; UDP-glucuronate + hyodeoxycholic acid -> UDP + hyodeoxycholic acid 24G-beta-D-glucuronoside; UDP-glucuronate + lithocholic acid -> UDP + lithocholic acid 3-beta-D-glucuronoside + lithocholic acid 24-beta-D-glucuronoside
KM: Michaelis-Menten kinetic modeling, overview
Temperature optimum: 37 °C (assay at)
Cloning: gene UGT2A1, recombinant expression of C-terminally His-tagged enzyme in Spodoptera frugiperda Sf9 cells via baculovirus transfection
Names used: UDP-glucuronosyltransferase; UGT; UGT2A1; UGT2A2; UGT2A3

Collier, A.C.; Yamauchi, Y.; Sato, B.L.; Rougee, L.R.; Ward, M.A. UDP-glucuronosyltransferase 1a enzymes are present and active in the mouse blastocyst (2014), Drug Metab. Dispos., 42, 1921-1925.
Organisms: Mus musculus, Mus musculus B6D2F1
Protein: Ugt1a6 (Q64435) (UGT1A6; C57BL/6 crossed with DBA/2, gene UGT1A6) [Mus musculus, Mus musculus B6D2F1]
Function: physiological function (UDP-glucuronosyltransferase (UGT) enzymes are critical for regulating nutrients, hormones, and endobiotics, as well as for detoxifying xenobiotics. Ugt1a proteins are present and active in preimplantation murine embryos and point to a potential role for these proteins in implantation and early embryonic and fetal development.) [Mus musculus]
Localisation: cytoplasm [Mus musculus]; nucleus [Mus musculus]
Source tissue: blastocyst (obtained after in vitro fertilization with gametes from B6D2F1 hybrid mice and from embryo culture. The blastocysts express Ugt1a globally, in the cytoplasm and nuclei of all of the cells, presence of Ugt1a6 but not Ugt1a1, Ugt1a3, Ugt1a4, or Ugt1a9. The Ugt2b proteins are not detected, Immunofluorescence analysis and Western blot) [Mus musculus]
Cloning: Ugt1a enzymes expression analysis in blastocysts, overview [Mus musculus]
Names used: UDP-glucuronosyltransferase 1A [Mus musculus]; UGT1A6 [Mus musculus]

Troberg, J.; Jaervinen, E.; Muniz, M.; Sneitz, N.; Mosorin, J.; Hagstroem, M.; Finel, M. Dog UDP-glucuronosyltransferase enzymes of subfamily 1A: cloning, expression, and activity (2015), Drug Metab. Dispos., 43, 107-118.
Organisms: Canis lupus familiaris, Homo sapiens
Protein: UGT1A6 (Q95M37) (beagle dogs; UGT1A6 (Q95M37): beagle dogs) [Canis lupus familiaris]; UGT1A9 (O60656), UGT1A6 (P19224), UGT1A1 (P22309), UGT1A4 (P22310), UGT1A3 (P35503), UGT1A5 (P35504), UGT1A7 (Q9HAW7), UGT1A10 (Q9HAW8), UGT1A8 (Q9HAW9) [Homo sapiens]
Substrates and products: 2 UDP-D-glucuronate + 2 dexmedetomidine -> 2 UDP + dexmedetomidine N1-beta-D-glucuronoside + dexmedetomidine N3-beta-D-glucuronoside (low activity) [Homo sapiens]; 2 UDP-D-glucuronate + 2 dexmedetomidine -> 2 UDP + dexmedetomidine N1-beta-D-glucuronoside + dexmedetomidine N3-beta-D-glucuronoside (veryl low activity) [Homo sapiens]; no activity with bilirubin, 17-alpha-estradiol, 17-beta-estradiol, dexmedetomidine, entacapone, levomedetomidine, diclofenac, indomethacin, 4-methylumbelliferone, (R)-propranolol, and (S)-propranolol, substrate specificities of isozymes, overview [Homo sapiens]; no activity with bilirubin, 4-methylumbelliferone, (R)-propranolol, (S)-propranolol, substrate specificities of isozymes, overview [Homo sapiens]; no activity with bilirubin, dexmedetomidine, levomedetomidine, and S-propranolol, substrate specificities of isozymes, overview [Canis lupus familiaris]; no activity with bilirubin, ethinylestradiol, 17-beta-estradiol, dexmedetomidine, and levomedetomidine, substrate specificities of isozymes, overview [Homo sapiens]; no activity with bilirubin, ethinylestradiol, 17beta- and 17alpha-estradiol, diclofenac, entacapone, 4-methylumbelliferone, indomethacin, (R)-propranolol, and (S)-propranolol, substrate specificities of isozymes, overview [Homo sapiens]; no activity with dexmedetomidine, levomedetomidine, 4-methylumbelliferone, (R)-propranolol, and (S)-propranolol, substrate specificities of isozymes, overview [Homo sapiens]; no or poor activity with 4-methylumbelliferone, dexmedetomidine, levomedetomidine, and S-propranolol, substrate specificities of isozymes, overview [Canis lupus familiaris]; no or poor activity with bilirubin, 17-alpha-estradiol, 17-beta-estradiol, dexmedetomidine, levomedetomidine, diclofenac, indomethacin, (R)-propranolol, and (S)-propranolol, substrate specificities of isozymes, overview [Homo sapiens]; no or poor activity with bilirubin, dexmedetomidine, diclofenac, levomedetomidine, (R)-propranolol, (S)-propranolol, substrate specificities of isozymes, overview [Homo sapiens]; no or poor activity with bilirubin, ethinylestradiol, 17-alpha-estradiol, 17-beta-estradiol, levomedetomidine, dexmedetomidine, diclofenac, (R)-propranolol, and (S)-propranolol, substrate specificities of isozymes, overview [Canis lupus familiaris]; no or poor activity with bilirubin, levomedetomidine, and dexmedetomidine, substrate specificities of isozymes, overview [Homo sapiens]; no or poor activity with bilirubin, levomedetomidine, dexmedetomidine, (R)-propranolol, and (S)-propranolol, substrate specificities of isozymes, overview [Canis lupus familiaris]; no or poor activity with bilirubin, levomedetomidine, dexmedetomidine, and (R)-propranolol, substrate specificities of isozymes, overview [Canis lupus familiaris]; no or poor activity with bilirubin, levomedetomidine, dexmedetomidine, indomethacin, and (S)-propranolol, substrate specificities of isozymes, overview [Canis lupus familiaris]; no or poor activity with bilirubin,levomedetomidine, dexmedetomidine, diclofenac, 4-methylumbelliferone, (R)-propranolol, and (S)-propranolol, substrate specificities of isozymes, overview [Canis lupus familiaris]; no or poor activity with levomedetomidine, 4-methylumbelliferone, dexmedetomidine, (R)-propranolol, and (S)-propranolol, substrate specificities of isozymes, overview [Canis lupus familiaris]; UDP-alpha-D-glucuronate + (R)-propranolol -> UDP + (R)-propranolol beta-D-glucuronoside [Canis lupus familiaris, Homo sapiens]; UDP-alpha-D-glucuronate + (R)-propranolol -> UDP + (R)-propranolol beta-D-glucuronoside (high activity) [Homo sapiens]; UDP-alpha-D-glucuronate + (S)-propranolol -> UDP + (S)-propranolol beta-D-glucuronoside [Canis lupus familiaris, Homo sapiens]; UDP-alpha-D-glucuronate + (S)-propranolol -> UDP + (S)-propranolol beta-D-glucuronoside (very low activity) [Canis lupus familiaris]; UDP-alpha-D-glucuronate + (S)-propranolol -> UDP + (S)-propranolol beta-D-glucuronoside (high activity) [Homo sapiens]
Substrates and products: UDP-glucuronate + 17-alpha-estradiol -> UDP + 17-alpha-estradiol 3-O-beta-D-glucuronoside [Canis lupus familiaris]; UDP-glucuronate + 17-alpha-estradiol -> UDP + 17-alpha-estradiol 3-O-beta-D-glucuronoside (very low activity) [Homo sapiens]; UDP-glucuronate + 17-alpha-estradiol -> UDP + 17-alpha-estradiol 3-O-beta-D-glucuronoside (low activity) [Canis lupus familiaris, Homo sapiens]; UDP-glucuronate + 17-alpha-estradiol -> UDP + 17-alpha-estradiol 3-O-beta-D-glucuronoside (good substrate) [Canis lupus familiaris]; UDP-glucuronate + 17-alpha-estradiol -> UDP + 17-alpha-estradiol 3-O-beta-D-glucuronoside (lower activity) [Homo sapiens]; UDP-glucuronate + 17-alpha-estradiol -> UDP + 17-alpha-estradiol 3-O-beta-D-glucuronoside (higher activity) [Canis lupus familiaris]; UDP-glucuronate + 17-alpha-estradiol -> UDP + 17-alpha-estradiol 3-O-beta-D-glucuronoside (very high activity with UGT1A10) [Homo sapiens]; UDP-glucuronate + 17-beta-estradiol -> UDP + 17-beta-estradiol 3-O-beta-D-glucuronoside [Canis lupus familiaris]; UDP-glucuronate + 17-beta-estradiol -> UDP + 17-beta-estradiol 3-O-beta-D-glucuronoside (low activity) [Canis lupus familiaris, Homo sapiens]; UDP-glucuronate + 17-beta-estradiol -> UDP + 17-beta-estradiol 3-O-beta-D-glucuronoside (lower activity) [Homo sapiens]; UDP-glucuronate + 17-beta-estradiol -> UDP + 17-beta-estradiol 3-O-beta-D-glucuronoside (very high activity) [Homo sapiens]; UDP-glucuronate + 4-methylumbelliferone -> UDP + 4-methylumbelliferyl beta-D-glucuronoside [Canis lupus familiaris, Homo sapiens]; UDP-glucuronate + 4-methylumbelliferone -> UDP + 4-methylumbelliferyl beta-D-glucuronoside (low activity) [Canis lupus familiaris]; UDP-glucuronate + 4-methylumbelliferone -> UDP + 4-methylumbelliferyl beta-D-glucuronoside (high activity) [Homo sapiens, Canis lupus familiaris]; UDP-glucuronate + bilirubin -> UDP + bilirubin beta-D-glucuronoside [Canis lupus familiaris]; UDP-glucuronate + bilirubin -> UDP + bilirubin beta-D-glucuronoside (very low activity) [Canis lupus familiaris]; UDP-glucuronate + bilirubin -> UDP + bilirubin beta-D-glucuronoside (very high activity) [Homo sapiens]; UDP-glucuronate + diclofenac -> UDP + diclofenac beta-D-glucuronoside [Canis lupus familiaris]; UDP-glucuronate + diclofenac -> UDP + diclofenac beta-D-glucuronoside (very low activity) [Canis lupus familiaris, Homo sapiens]; UDP-glucuronate + diclofenac -> UDP + diclofenac beta-D-glucuronoside (low activity) [Canis lupus familiaris, Homo sapiens]; UDP-glucuronate + diclofenac -> UDP + diclofenac beta-D-glucuronoside (high activity) [Homo sapiens]; UDP-glucuronate + entacapone -> UDP + entacapone beta-D-glucuronoside [Canis lupus familiaris]; UDP-glucuronate + entacapone -> UDP + entacapone beta-D-glucuronoside (very low activity) [Homo sapiens]; UDP-glucuronate + entacapone -> UDP + entacapone beta-D-glucuronoside (low activity) [Homo sapiens]; UDP-glucuronate + entacapone -> UDP + entacapone beta-D-glucuronoside (high activity) [Canis lupus familiaris, Homo sapiens]; UDP-glucuronate + entacapone -> UDP + entacapone beta-D-glucuronoside (very high activity) [Homo sapiens]; UDP-glucuronate + epitestosterone -> UDP + epitestosterone beta-D-glucuronoside [Canis lupus familiaris, Homo sapiens]; UDP-glucuronate + ethinylestradiol -> UDP + ethinylestradiol beta-D-glucuronoside [Canis lupus familiaris, Homo sapiens]; UDP-glucuronate + ethinylestradiol -> UDP + ethinylestradiol beta-D-glucuronoside (very low activity) [Canis lupus familiaris, Homo sapiens]; UDP-glucuronate + ethinylestradiol -> UDP + ethinylestradiol beta-D-glucuronoside (low activity) [Canis lupus familiaris]; UDP-glucuronate + indomethacin -> UDP + indomethacin beta-D-glucuronoside [Canis lupus familiaris, Homo sapiens]; UDP-glucuronate + indomethacin -> UDP + indomethacin beta-D-glucuronoside (very low activity) [Homo sapiens]; UDP-glucuronate + indomethacin -> UDP + indomethacin beta-D-glucuronoside (low activity) [Canis lupus familiaris, Homo sapiens]
Substrates and products: UDP-glucuronate + indomethacin -> UDP + indomethacin beta-D-glucuronoside (high activity) [Homo sapiens]; UDP-glucuronate + levomedetomidine -> UDP + levomedetomidine beta-D-glucuronoside [Homo sapiens]; UDP-glucuronate + levomedetomidine -> UDP + levomedetomidine beta-D-glucuronoside (low activity) [Homo sapiens]; UDP-glucuronate + testosterone -> UDP + testosterone beta-D-glucuronoside [Canis lupus familiaris, Homo sapiens]
Function: evolution (phylogenetic analysis of dog and human UGT1As) [Homo sapiens]; evolution (phylogenetic analysis of the dog and human UGT1As) [Canis lupus familiaris]
Localisation: microsome [Canis lupus familiaris, Homo sapiens]
Source tissue: liver [Canis lupus familiaris, Homo sapiens]
Cloning: gene UGT1A1, cloning from genomic DNA and hepatic cDNA, phylogenetic analysis of dog and human UGT1As [Homo sapiens]; gene UGT1A1, cloning from genomic DNA and hepatic cDNA, phylogenetic analysis of the dog and human UGT1As [Canis lupus familiaris]; gene UGT1A10, cloning from genomic DNA and hepatic cDNA, phylogenetic analysis of dog and human UGT1As [Homo sapiens]; gene UGT1A10, cloning from genomic DNA and hepatic cDNA, phylogenetic analysis of the dog and human UGT1As [Canis lupus familiaris]; gene UGT1A11, cloning from genomic DNA and hepatic cDNA, phylogenetic analysis of the dog and human UGT1As [Canis lupus familiaris]; gene UGT1A2, cloning from genomic DNA and hepatic cDNA, phylogenetic analysis of the dog and human UGT1As [Canis lupus familiaris]; gene UGT1A3, cloning from genomic DNA and hepatic cDNA, phylogenetic analysis of dog and human UGT1As [Homo sapiens]; gene UGT1A3, cloning from genomic DNA and hepatic cDNA, phylogenetic analysis of the dog and human UGT1As [Canis lupus familiaris]; gene UGT1A4, cloning from genomic DNA and hepatic cDNA, phylogenetic analysis of dog and human UGT1As [Homo sapiens]; gene UGT1A4, cloning from genomic DNA and hepatic cDNA, phylogenetic analysis of the dog and human UGT1As [Canis lupus familiaris]; gene UGT1A5, cloning from genomic DNA and hepatic cDNA, phylogenetic analysis of dog and human UGT1As [Homo sapiens]; gene UGT1A6, cloning from genomic DNA and hepatic cDNA, phylogenetic analysis of dog and human UGT1As [Homo sapiens]; gene UGT1A6, cloning from genomic DNA and hepatic cDNA, phylogenetic analysis of the dog and human UGT1As [Canis lupus familiaris]; gene UGT1A7, cloning from genomic DNA and hepatic cDNA, phylogenetic analysis of dog and human UGT1As [Homo sapiens]; gene UGT1A7, cloning from genomic DNA and hepatic cDNA, phylogenetic analysis of the dog and human UGT1As [Canis lupus familiaris]; gene UGT1A8, cloning from genomic DNA and hepatic cDNA, phylogenetic analysis of dog and human UGT1As [Homo sapiens]; gene UGT1A8, cloning from genomic DNA and hepatic cDNA, phylogenetic analysis of the dog and human UGT1As [Canis lupus familiaris]; gene UGT1A9, cloning from genomic DNA and hepatic cDNA, phylogenetic analysis of dog and human UGT1As [Homo sapiens]; gene UGT1A9, cloning from genomic DNA and hepatic cDNA, phylogenetic analysis of the dog and human UGT1As [Canis lupus familiaris]
Names used: UDP-glucuronosyltransferase [Canis lupus familiaris, Homo sapiens]; UGT1A1 [Canis lupus familiaris, Homo sapiens]; UGT1A10 [Canis lupus familiaris, Homo sapiens]; UGT1A11 [Canis lupus familiaris]; UGT1A2 [Canis lupus familiaris]; UGT1A3 [Canis lupus familiaris, Homo sapiens]; UGT1A4 [Canis lupus familiaris, Homo sapiens]; UGT1A5 [Homo sapiens]; UGT1A6 [Homo sapiens, Canis lupus familiaris]; UGT1A7 [Canis lupus familiaris, Homo sapiens]; UGT1A8 [Canis lupus familiaris, Homo sapiens]; UGT1A9 [Canis lupus familiaris, Homo sapiens]

Pattanawongsa, A.; Nair, P.C.; Rowland, A.; Miners, J.O. Human UDP-glucuronosyltransferase (UGT) 2B10: validation of cotinine as a selective probe substrate, inhibition by UGT enzyme-selective inhibitors and antidepressant and antipsychotic drugs, and structural determinants of enzyme inhibition (2016), Drug Metab. Dispos., 44, 378-388.
Organisms: Homo sapiens
Protein: UGT2B10 (P36537) (UGT2B10)
Substrates and products: most, if not all, UGT2B10 substrates are additionally glucuronidated by UGT1A4 and biphasic kinetics are frequently observed when human liver microsomes are used as the enzyme source. UGT2B10 is the high-affinity enzyme involved in most reactions. Thirteen recombinant human UGTs are screened for cotinine N-glucuronide formation, i.e. UGT 1A1, 1A3, 1A4, 1A6, 1A7, 1A8, 1A9, 1A10, 2B4, 2B7, 2B10, 2B15, and 2B17, cotinine is a highly selective substrate of human liver microsomal UGT2B10; UDP-glucuronate + cotinine -> UDP + cotinine N-beta-D-glucuronoside (cotinine is a highly selective substrate of human liver microsomal UGT2B10)
Metals and ions: Mg2+ (required)
Inhibitors (-): (-)-nicotine; amitriptyline; aripiprazole; chlorpromazine; citalopram; clomipramine; clozapine; desipramine; desloratadine; desmethylnortriptyline; desvenlafaxine; didesmethylimipramine; doxepin; duloxetine; fluconazole; fluoxetine; fluphenazine; fluvoxamine; haloperidol; hecogenin; imipramine; itraconazole; ketoconazole; loratadine; loxapine; mianserin; mirtazapine; the majority of antidepressant and antipsychotic drugs screened for effects on UGT2B10 inhibit the enzyme activity with IC50 values below 0.1 mM. The most potent inhibition is observed with the tricyclic antidepressants amitriptyline and doxepin and the tetracyclic antidepressant mianserin, and the structurally related compounds desloratadine and loratadine. Molecular modeling using a ligand-based approach indicates that hydrophobic and charge interactions are involved in inhibitor binding, whereas spatial features influence the potency of UGT2B10 inhibition. UGT enzyme-selective inhibitor screening, overview; niflumic acid; norclomipramine; nortriptyline; olanzapine; paroxetine; perphenazine; Phenelzine; Phenylbutazone; protriptyline; quetiapine; selegiline; sertraline; thioridazine; tranylcypromine; trimipramine; venlafaxine
Ki: inhibition kinetics
IC50: 0.00218 mM for loratadine (pH 7.4, 37°C); 0.00224 mM for mianserin (pH 7.4, 37°C); 0.00364 mM for doxepin (pH 7.4, 37°C); 0.00386 mM for desloratadine (pH 7.4, 37°C); 0.00645 mM for amitriptyline (pH 7.4, 37°C); 0.0119 mM for ketoconazole (pH 7.4, 37°C); 0.026 mM for clomipramine (pH 7.4, 37°C); 0.031 mM for mirtazapine (pH 7.4, 37°C); 0.0326 mM for trimipramine (pH 7.4, 37°C); 0.0341 mM for desipramine (pH 7.4, 37°C); 0.0343 mM for protriptyline (pH 7.4, 37°C); 0.036 mM for loxapine (pH 7.4, 37°C); 0.0362 mM for didesmethylimipramine (pH 7.4, 37°C); 0.0428 mM for imipramine (pH 7.4, 37°C); 0.0437 mM for desmethylnortriptyline (pH 7.4, 37°C); 0.0439 mM for quetiapine (pH 7.4, 37°C); 0.0453 mM for nortriptyline (pH 7.4, 37°C); 0.0508 mM for norclomipramine (pH 7.4, 37°C); 0.0535 mM for fluphenazine (pH 7.4, 37°C); 0.0558 mM for aripiprazole (pH 7.4, 37°C); 0.0613 mM for clozapine (pH 7.4, 37°C); 0.0635 mM for paroxetine (pH 7.4, 37°C); 0.0662 mM for perphenazine (pH 7.4, 37°C); 0.0672 mM for selegiline (pH 7.4, 37°C); 0.0713 mM for thioridazine (pH 7.4, 37°C); 0.0724 mM for fluoxetine (pH 7.4, 37°C); 0.079 mM for chlorpromazine (pH 7.4, 37°C); 0.0812 mM for duloxetine (pH 7.4, 37°C); 0.0927 mM for sertraline (pH 7.4, 37°C); 0.0942 mM for Phenelzine (pH 7.4, 37°C); 0.168 mM for niflumic acid (pH 7.4, 37°C); 0.214 mM for (-)-nicotine (pH 7.4, 37°C); 0.218 mM for citalopram (pH 7.4, 37°C); 0.22 mM for Phenylbutazone (pH 7.4, 37°C); 0.224 mM for fluvoxamine (pH 7.4, 37°C); 0.276 mM for olanzapine (pH 7.4, 37°C); 0.44 mM for desvenlafaxine (pH 7.4, 37°C); 1.136 mM for fluconazole (pH 7.4, 37°C)
KM: Michaelis-Menten kinetics; 0.0278 mM for cotinine (pH 7.4, 37°C, recombinant isozyme UGT2B10)
Function: physiological function (important role of enzyme UGT2B10 in the N-glucuronidation of drugs and other xenobiotics)
Localisation: microsome
Source tissue: liver
pH optimum: 7.4 (assay at)
Temperature optimum: 37 °C (assay at)
Cloning: gene UGT2B10, recombinant expressin in HEK-293T cells
Names used: UDP-glucuronosyltransferase 2B10; UGT2B10

Tripathi, S.P.; Bhadauriya, A.; Patil, A.; Sangamwar, A.T. Substrate selectivity of human intestinal UDP-glucuronosyltransferases (UGTs): in silico and in vitro insights (2013), Drug Metab. Rev., 45, 231-252.
Organisms: Homo sapiens
Source tissue: intestine
Application: drug development (drug development process aims to produce safe, effective drugs within a reasonable time and at a reasonable cost. Phase II metabolism (glucuronidation) can affect drug action and pharmacokinetics to a considerable extent. Extensive glucuronidation is an obstacle to oral bioavailability because the first-pass glucuronidation or premature clearance by UDP-glucuronosyltransferases of orally administered agents frequently results in poor oral bioavailability and lack of efficacy. Modeling of chemical entities/drugs for UGTs and their kinetic data can be useful in understanding the binding patterns to be used in the design of better molecules, analysis of first-pass glucuronidation by intestinal UGTs, including their topology, expression profile, and pharmacogenomics, and substrate selectivity at the binding pocket, structural requirements, and mechanism of enzyme actions, detailed overview)
Names used: UDP-glucuronosyltransferase; UGT

Niemeyer, E.D.; Brodbelt, J.S. Regiospecificity of human UDP-glucuronosyltransferase isoforms in chalcone and flavanone glucuronidation determined by metal complexation and tandem mass spectrometry (2013), J. Nat. Prod., 76, 1121-1132.
Organisms: Homo sapiens
Substrates and products: human UGT1A enzymes display unique regioselectivity for the site of glucuronidation and this selectivity is affected strongly by structural differences among the dihydroxychalcones. Several of the UGT1A isoforms show poor reactivity toward the chalcones including UGT1A4, 1A6, and 1A10. UGT1A9 promotes glucuronidation at the 2'-OH-position, and formation of the 2'-O-glucuronide. Several UGT isoforms promote the formation of the 4'-O-glucuronide, particularly UGT1A8, which produces the monoglucuronide in high yield is enhanced for dihydroxychalcones with hydroxy substituents on the A-ring. Although UGT1A8 reacts with 3,2'-dihydroxychalcone and 4,2'-dihydroxychalcone to form 2'-O-glucuronides, the presence of the B-ring hydroxy group at the 4'-position in both cardamonin and 2',4'-dihydroxychalcone renders the OH-2'-position inactive to glucuronidation with the 1A8 isoform. For UGT1A7, hydroxy substituents on the chalcone A-ring enhance the overall yield of glucuronide product and especially promote formation of the corresponding flavanone glucuronide. UGT1A3 strongly promotes glucuronidation at the OH-7 position of the flavanone A-ring in 7-hydroxyflavanone and alpinetin, but leads to much lower glucuronide product yields for flavanones with B-ring hydroxy groups such as 3'-hydroxyflavanone and 4'-hydroxyflavanone. While UGT1A1 catalyzes the formation of glucuronide products in relatively high yields for all of the flavanones studied, in general, glucuronide product formation is less for the flavanones with a B-ring hydroxy group compared to those with an A-ring hydroxy moiety. Isozyme substrate specificity with analysis of multiple product reactions with dihydroxychalcones, product anaysis, detailed overview; UDP-glucuronate + 2',4'-dihydroxychalcone -> UDP + 2'-hydroxychalcone 4'-O-beta-D-glucuronoside (glucuronidation at the OH-4' position by UGT1A1 and UGT1A10 isoforms, both UGT1A6 and 1A9 produced two chalcone monoglucuronides, the 4'-Oglucuronide and the 2'-O-glucuronide); UDP-glucuronate + 2',4'-dihydroxychalcone -> UDP + 4'-hydroxychalcone 2'-O-beta-D-glucuronoside (glucuronidation at the OH-2' position with low activity by UGT1A7, UGT1A6, and UGT1A10 isoforms, and with high activity by isozyme UGT1A9. Both UGT1A6 and 1A9 produced two chalcone monoglucuronides, the 4'-Oglucuronide and the 2'-O-glucuronide); UDP-glucuronate + 2'-hydroxychalcone -> UDP + chalcone 2'-O-beta-D-glucuronoside (glucuronidation at the OH-2' position by UGT1A9 isoform); UDP-glucuronate + 3,2'-dihydroxychalcone -> UDP + 3-hydroxychalcone 2'-O-beta-D-glucuronoside (glucuronidation at the OH-2' position by UGT1A8 isoform); UDP-glucuronate + 3,2'-dihydroxychalcone -> UDP + 3-hydroxychalcone 2'-O-beta-D-glucuronoside (very low activity with isozyme UGT1A6); UDP-glucuronate + 4,2'-dihydroxychalcone -> UDP + 4-hydroxychalcone 2'-O-beta-D-glucuronoside (glucuronidation at the OH-2' position by UGT1A8, UGT1A1, and UGT1A3 isoforms. The A-ring OH-4 group promotes glucuronidation at the 2' position for the reaction of the exclusive substrate 4,2'-dihydroxychalcone of UGT1A1 and 1A3); UDP-glucuronate + 7-hydroxyflavanone -> UDP + flavanone 7-O-beta-D-glucuronoside; UDP-glucuronate + alpinetin -> UDP + alpinetin beta-D-glucuronoside; UDP-glucuronate + cardamonin -> UDP + cardamonin beta-D-glucuronoside (UGT1A9 is the only isoform to glucuronidate cardamonin at the OH-2' position, lower activity with isozyme UGT1A7)
Source tissue: commercial preparation (nonhepatic UGT supersomes of 1A1, 1A3, 1A4, 1A6, 1A7, 1A8, 1A9, and 1A10)
Names used: UDP-glucuronosyltransferase; UGT